proteoglycan
Organism: Homo sapiens
Source: OmniPath, functional category of intercellular communication
Parent category: matrix adhesion

Members (1):
CSPG4